chitinase C (EC 3.2.1.14): catalytic mechanism

Chitinase C (ChiC) from Streptomyces griseus HUT6037 catalysis the hydrolysis of N-acetyl-beta-D-glucosaminide 1,4-beta-linkages in chitin yielding alpha-anomeric products. It is a member of family 19 of glycoside hydrolases. Bacteria that break down chitin can use it as a source of carbon.
Reference protein: O50152
Reaction: N-acetyl-beta-D-glucosaminyl-(1->4)-N-acetyl-beta-D-glucosamine (CHEBI:50670) + water (CHEBI:15377) => N-acetyl-D-glucosamine (CHEBI:506227) + N-acetyl-D-glucosamine (CHEBI:506227)

Catalytic residues:
- Glu147 (Glu147 in PDB 2dbt chain A, CATH 1.10.530.10): promote heterolysis, proton acceptor, proton donor
- Glu156 (Glu156 in PDB 2dbt chain A, CATH 3.30.20.10): activator, electrostatic stabiliser, increase nucleophilicity, proton acceptor, proton donor
- Asn194 (Asn194 in PDB 2dbt chain A, CATH 3.30.20.10): steric role

Mechanism proposal 1 (rating 3 of 3): For family 19 chitinases the hydrolysis proceeds via an oxocarbenium ion intermediate and the product has an inversion of the anomeric configuration. The beta-(1,4)glycosidic oxygen is protonated by Glu147. Glu156 acts as the general base. It deprotonates a water molecule which acts as a nucleophile and attacks the C1 carbon of a pyranose ring on the substrate to form the oxocarbenium ion.
Step 1. Glu147 protonates the glycosidic bond this causes the bond to be cleaved with the formation of an oxocarbenium ion.
Step 2. Glu156 activates a water molecule which attacks the oxocarbenium ion.
Step 4. Inferred step- active site is regenerated.
Chemical components: bimolecular nucleophilic addition, inferred reaction step, overall product formed, native state of enzyme regenerated, heterolysis, overall reactant used, proton transfer
References: Structural Studies of a Two-domain Chitinase from Streptomyces griseus HUT6037 (PMID:16516924); Heterologous expression and characterization of wild-type and mutant forms of a 26 kDa endochitinase from barley (Hordeum vulgareL.) (PMID:9148754); The role of enzyme distortion in the single displacement mechanism of family 19 chitinases (PMID:9539727)
